# lysine demethylase 5B
Class: enzyme
Family: Histone demethylases
Genes: human KDM5B; mouse Kdm5b; rat Kdm5b

Ligands:
- Compound 9  [doi:10.26434/chemrxiv.7072592.v1] (inhibitor, inhibition, family selective; pIC50 6.5; human; PMID 30431220)
- GSK-J1 (inhibitor, inhibition; pIC50 6.8; human; PMID 25279926)
- GSK-J4 (inhibitor, inhibition; pIC50 5.0; human; PMID 25279926)
- KDM5 inhibitor N71 (inhibitor, irreversible inhibition, selective; pIC50 6.7; human; PMID 30392349)
- KDOAM25 (inhibitor, inhibition; pIC50 7.7; human; PMID 28262558)
- PBIT (inhibitor, inhibition; pIC50 5.5; human; PMID 23408432)